Organism: Homo sapiens
Source: CORUM
Cell line: U2OS osteosarcoma-derived UTA-L cells
Purification: anti tag coimmunoprecipitation
Reference: PMID 11929873

Subunits (2):
- BCL6 (BCL6 transcription repressor): B-cell lymphoma 6 protein
- HDAC5 (histone deacetylase 5): Histone deacetylase 5

Complex: BCL6-HDAC5 complex
Transcriptional repression by BCL6 is thought to be achieved in part by recruiting a repressor complex containing histone deacetylases.
Functions: histone deacetylase activity; nucleus; DNA topological change; B cell differentiation; negative regulation of DNA-templated transcription; chromosome organization
